KCNC2 (Homo sapiens): relations recorded in HumanCyc
Pathway Commons derived these pairs by rule from the database's reactions. Any PMIDs belong to those reactions, and may not test the pair.

KCNC2 catalyses a step that follows the step catalysed by SLC24A1.
KCNC2 catalyses a step that precedes the step catalysed by SLC24A1.
KCNC2 controls transport of the chemical potassium(1+) [PMID 9023774, 9230439, 9452476, 9831708, 10025409, 10219239 and 51 more].